MNXR204560: reaction in the MetaNetX namespace

Reaction: gemcitabine [side 1] + H(+) [side 1] + ADP [side 1] + phosphate [side 1] = gemcitabine [side 2] + ATP [side 1] + H2O [side 1]
Mass and charge balanced. Transport between compartments.
Compounds:
- gemcitabine (MNXM18032; chebi:175901), C9H11F2N3O4, charge 0, SMILES NC1=NC(=O)N([C@@H]2O[C@H](CO)[C@@H](O)C2(F)F)C=C1
- H(+) (MNXM1; mnx:PROTON), H, charge 1, SMILES [H+]
- ADP (MNXM40333; chebi:456216), C10H12N5O10P2, charge -3, SMILES NC1=NC=NC2=C1N=CN2[C@@H]1O[C@H](COP(=O)([O-])OP(=O)([O-])[O-])[C@@H](O)[C@H]1O
- phosphate (MNXM9; chebi:43474), HO4P, charge -2, SMILES [H]OP(=O)([O-])[O-]
- ATP (MNXM3; chebi:30616), C10H12N5O13P3, charge -4, SMILES NC1=NC=NC2=C1N=CN2[C@@H]1O[C@H](COP(=O)([O-])OP(=O)([O-])OP(=O)([O-])[O-])[C@@H](O)[C@H]1O
- H2O (WATER; mnx:WATER), H2O, charge 0, SMILES [H]O[H]

The same reaction in each source database:
- VMH DFDCYTDabc: Water [cytosol] + ATP [cytosol] + Gemcitabine [extracellular] => h [cytosol] + ADP [cytosol] + hydrogenphosphate [cytosol] + Gemcitabine [cytosol]
- VMH DFDCYTDabcpp: Water [cytosol] + ATP [cytosol] + Gemcitabine [periplasm] => h [cytosol] + ADP [cytosol] + hydrogenphosphate [cytosol] + Gemcitabine [cytosol]
